arsenite methyltransferase
Rhea reaction RHEA:69464

Enzyme classification: EC 2.1.1.137, arsenite methyltransferase
Equation: arsenic triglutathione + 2 [thioredoxin]-dithiol + 2 S-adenosyl-L-methionine + H2O = dimethylarsinous acid + 2 [thioredoxin]-disulfide + 3 glutathione + 2 S-adenosyl-L-homocysteine + 2 H(+)
Left side:
- arsenic triglutathione [arsenic triglutathione(3−)]: CHEBI:183640; formula C30H45AsN9O18S3, charge -3; SMILES [NH3+][C@@H](CCC(=O)N[C@@H](CS[As](SC[C@H](NC(=O)CC[C@H]([NH3+])C(=O)[O-])C(=O)NCC(=O)[O-])SC[C@H](NC(=O)CC[C@H]([NH3+])C(=O)[O-])C(=O)NCC(=O)[O-])C(=O)NCC(=O)[O-])C(=O)[O-]
- H2O [water]: CHEBI:15377; formula H2O, charge 0; SMILES O
- 2 x [thioredoxin]-dithiol: GENERIC:10698; reactive part L-cysteine residue (CHEBI:29950, position n); reactive part L-cysteine residue (CHEBI:29950, position n+3)
- 2 x S-adenosyl-L-methionine [S-adenosyl-L-methionine zwitterion]: CHEBI:59789; formula C15H23N6O5S, charge 1; SMILES C[S+](CC[C@H]([NH3+])C(=O)[O-])C[C@H]1O[C@@H](n2cnc3c(N)ncnc32)[C@H](O)[C@@H]1O
Right side:
- dimethylarsinous acid: CHEBI:23808; formula C2H7AsO, charge 0; SMILES C[As](C)O
- 2 x [thioredoxin]-disulfide: GENERIC:10700; reactive part L-cystine residue (CHEBI:50058, position n/n+3)
- 2 x S-adenosyl-L-homocysteine [S-adenosyl-L-homocysteine zwitterion]: CHEBI:57856; formula C14H20N6O5S, charge 0; SMILES Nc1ncnc2c1ncn2[C@@H]1O[C@H](CSCC[C@H]([NH3+])C(=O)[O-])[C@@H](O)[C@H]1O
- 2 x H(+) [hydron]: CHEBI:15378; formula H, charge 1; SMILES [H+]
- 3 x glutathione [glutathionate(1−)]: CHEBI:57925; formula C10H16N3O6S, charge -1; SMILES [NH3+][C@@H](CCC(=O)N[C@@H](CS)C(=O)NCC(=O)[O-])C(=O)[O-]
Reaction SMILES (left to right): [NH3+][C@@H](CCC(=O)N[C@@H](CS[As](SC[C@H](NC(=O)CC[C@H]([NH3+])C(=O)[O-])C(=O)NCC(=O)[O-])SC[C@H](NC(=O)CC[C@H]([NH3+])C(=O)[O-])C(=O)NCC(=O)[O-])C(=O)NCC(=O)[O-])C(=O)[O-].*N[C@@H](CS)C(*)=O.*N[C@@H](CS)C(*)=O.*N[C@@H](CS)C(*)=O.*N[C@@H](CS)C(*)=O.C[S+](CC[C@H]([NH3+])C(=O)[O-])C[C@H]1O[C@@H](N2C=NC3=C2N=CN=C3N)[C@H](O)[C@@H]1O.C[S+](CC[C@H]([NH3+])C(=O)[O-])C[C@H]1O[C@@H](N2C=NC3=C2N=CN=C3N)[C@H](O)[C@@H]1O.[H]O[H]>>C[As](C)O.*N[C@@H](CSSC[C@H](N*)C(*)=O)C(*)=O.*N[C@@H](CSSC[C@H](N*)C(*)=O)C(*)=O.[NH3+][C@@H](CCC(=O)N[C@@H](CS)C(=O)NCC(=O)[O-])C(=O)[O-].[NH3+][C@@H](CCC(=O)N[C@@H](CS)C(=O)NCC(=O)[O-])C(=O)[O-].[NH3+][C@@H](CCC(=O)N[C@@H](CS)C(=O)NCC(=O)[O-])C(=O)[O-].NC1=NC=NC2=C1N=CN2[C@@H]1O[C@H](CSCC[C@H]([NH3+])C(=O)[O-])[C@@H](O)[C@H]1O.NC1=NC=NC2=C1N=CN2[C@@H]1O[C@H](CSCC[C@H]([NH3+])C(=O)[O-])[C@@H](O)[C@H]1O.[H+].[H+]
Status: approved, chemically balanced.
Gene Ontology function: GO:0030791 arsenite methyltransferase activity
Cross-references: MetaCyc 2.1.1.137-RXN; KEGG R12918

Enzymes curated in Swiss-Prot (8 proteins, 8 organisms):
- Aquipseudomonas alcaligenes (strain ATCC 14909 / DSM 50342 / CCUG 1425 / JCM 20561 / NBRC 14159 / NCIMB 9945 / NCTC 10367 / 1577) (Pseudomonas alcaligenes): arsM, Arsenite methyltransferase (U2ZU49; experimental; PMID:25681184)
- Clostridium sp: arsM, Arsenite methyltransferase (A0A0D3MJQ5; experimental; PMID:25790486)
- Homo sapiens (Human): AS3MT, Arsenite methyltransferase (Q9HBK9; experimental; PMID:16407288, PMID:25997655)
- Methanosarcina acetivorans (strain ATCC 35395 / DSM 2834 / JCM 12185 / C2A): arsM, Arsenite methyltransferase (Q8TJK1; experimental; PMID:25295694)
- Rattus norvegicus (Rat): As3mt, Arsenite methyltransferase (Q8VHT6; experimental; PMID:11790780)
- Rhodopseudomonas palustris (strain ATCC BAA-98 / CGA009): arsM, Arsenite methyltransferase (Q6N3Y0; experimental; PMID:16452170)
- Halobacterium salinarum (strain ATCC 700922 / JCM 11081 / NRC-1) (Halobacterium halobium): arsM, Arsenite methyltransferase (O52025; by similarity)
- Mus musculus (Mouse): As3mt, Arsenite methyltransferase (Q91WU5; by similarity)

Literature: PMID:27105594, PMID:16452170, PMID:15526190, PMID:25325836
